# Nitroprusside
KEGG drug group DG00263

Class:
- Cardiovascular agent
- DG03231  Antihypertensive

Members:
- C07269  Nitroprusside
- D00614  Sodium nitroprusside (USP); Sodium nitroprusside hydrate (JAN)  <JP/US>

Comment:
- ATC code: C02DD01
